PUB22 (plant U-box 22)
Arabidopsis thaliana, UbiBrowser, known E3 ligase substrates

E3 family: Other

Substrates (1):
- RPN12a (regulatory particle non-ATPase 12A): PMID 22199232
